EC 4.2.3.27: isoprene synthase (BRENDA) (part 2 of 2)

Vickers, C.E.; Possell, M.; Nicholas Hewitt, C.; Mullineaux, P.M. Genetic structure and regulation of isoprene synthase in Poplar (Populus spp.) (2010), Plant Mol. Biol., 73, 547-558.
Organisms: Populus alba
Protein: ispS2 (D8UY75), ispS3 (D8UY76)
Cloning: expressed in Escherichia coli XL1-Blue
Names used: isoprene synthase

Rasulov, B.; Hueve, K.; Vaelbe, M.; Laisk, A.; Niinemets, U. Evidence that light, carbon dioxide, and oxygen dependencies of leaf isoprene emission are driven by energy status in hybrid aspen (2009), Plant Physiol., 151, 448-460.
Organisms: Populus tremula x Populus tremuloides
Source tissue: leaf
Names used: isoprene synthase

Zhao, Y.; Yang, J.; Qin, B.; Li, Y.; Sun, Y.; Su, S.; Xian, M. Biosynthesis of isoprene in Escherichia coli via methylerythritol phosphate (MEP) pathway (2011), Appl. Microbiol. Biotechnol., 90, 1915-1922.
Organisms: Populus nigra
Protein: IspS (A0PFK2)
Subunits: x * 68000, SDS-PAGE
Molecular weight: 68000 Da (x * 68000, SDS-PAGE)
Cloning: expression in Escherichia coli
Application: synthesis (construction of a synthetic pathway of isoprene in Escherichia coli by introducing an isoprene synthase gene from Populus nigra and overexpression of the native or Bacillus subtilis 1-deoxy-D-xylulose-5-phosphate synthase gene and 1-deoxy-D-xylulose-5-phosphate reductoisomerase gene. Transformants expressing ispS alone accumulate around 94 mg isoprene per liter of broth.Transformants expressing ispS plus the native 1-deoxy-D-xylulose-5-phosphate synthase gene and 1-deoxy-D-xylulose-5-phosphate reductoisomerase gene produce 160 mg isoprene per liter. Transformants expressing ispS plus Bacillus subtilis 1-deoxy-D-xylulose-5-phosphate synthase gene and 1-deoxy-D-xylulose-5-phosphate reductoisomerase gene produce 314 mg isoprene per liter)

Koeksal, M.; Zimmer, I.; Schnitzler, J.P.; Christianson, D.W. Structure of isoprene synthase illuminates the chemical mechanism of teragram atmospheric carbon emission (2010), J. Mol. Biol., 402, 363-373.
Organisms: Populus tremula x Populus alba
Protein: ISPS (Q9AR86)
Reaction and mechanism: dimethylallyl diphosphate = isoprene + diphosphate (the generation of isoprene from substrate dimethylallyl diphosphate occurs via a syn-periplanar elimination mechanism in which the diphosphate-leaving group serves as a general base)
Metals and ions: Mg2+ (the metal binding motifs of ISPS interact with a trinuclear magnesium cluster in the complex with substrate dimethylallyl diphosphate. While Mg2+A is bound with full occupancy, the occupancies of Mg2+B and Mg2+C are each estimated to be 0.75. Full occupancy binding of Mg2+B and Mg2+C may accompany the transition to a closed active-site conformation characterized by optimal metal coordination interactions)
Crystal structure: X-ray crystal structure of recombinant ISPS at 2.7 A resolution, and the structure of its complex with three Mg2+ and theunreactive substrate analogue dimethylallyl-S-thiolodiphosphate determined at 2.8 A resolution. Analysis suggests that the generation of isoprene from substrate dimethylallyl diphosphate occurs via a syn-periplanar elimination mechanism in which the diphosphate-leaving group serves as a general base

Vickers, C.E.; Possell, M.; Laothawornkitkul, J.; Ryan, A.C.; Hewitt, C.N.; Mullineaux, P.M. Isoprene synthesis in plants: lessons from a transgenic tobacco model (2011), Plant Cell Environ., 34, 1043-1053.
Organisms: Populus alba
Protein: ispS3 (D8UY76) (gene name ispS3)
Natural substrates and products: dimethylallyl diphosphate -> isoprene + diphosphate (isoprene is produced via the methyl erythritol pathway from recently assimilated carbon)
Localisation: chloroplast (isoprene synthase requires chloroplastic localization for catalytic activity)
Application: environmental protection (isoprene emission patterns in transgenic tobacco plants are remarkably similar to naturally emitting plants under a wide variety of conditions. Emissions correlate with photosynthetic rates in developing and mature leaves, and with the amount of isoprene synthase protein in mature leaves. Isoprene synthase protein levels do not change under short-term increase in heat/light, despite an increase in emissions under these conditions. A robust circadian pattern can be observed in emissions from long-day plants. Substrate supply and changes in enzyme kinetics rather than changes in isoprene synthase levels or post-translational regulation of activity seem to be the primary controls on isoprene emission in mature transgenic tobacco leaves)
Names used: ispS3

Rasulov, B.; Hueve, K.; Bichele, I.; Laisk, A.; Niinemets, U. Temperature response of isoprene emission in vivo reflects a combined effect of substrate limitations and isoprene synthase activity: a kinetic analysis (2010), Plant Physiol., 154, 1558-1570.
Organisms: Populus sp.
Protein: hybrid, Populus tremula x Populus tremuloides
Source tissue: leaf
Temperature range: the in vivo rate constant of IspS obeys the Arrhenius law, with an activation energy of 42.8 kJ per mol
Thermal stability: 25-45 °C (stable within)
Application: analysis (method for measuring isoprene emission based on postillumination isoprene release after rapid temperature transient, and application to determine the rate constant of isoprene synthase, the pool size of its substrate dimethylallyldiphosphate, and to separate the component processes of the temperature dependence of isoprene emission); environmental protection (analysis of in vivo isoprene emission. The in vivo rate constant of IspS obeys the Arrhenius law, with an activation energy of 42.8 kJ per mol. Steady-state isoprene emission has a significantly lower temperature optimum than IspS and higher activation energy. The reversible temperature-dependent decrease in the rate of isoprene emission between 35°C and 44°C is caused by decreases in dimethylallyl diphosphate concentration, possibly reflecting reduced pools of energetic metabolites generated in photosynthesis, particularly of ATP. Strong control of isoprene temperature responses by the dimethylallyl diphosphate pool implies that transient temperature responses under fluctuating conditions in the field are driven by initial dimethylallyl diphosphate pool size as well as temperature-dependent modifications in dimethylallyl diphosphate pool size during temperature transients)

Li, Z.; Ratliff, E.A.; Sharkey, T.D. Effect of temperature on postillumination isoprene emission in oak and poplar (2011), Plant Physiol., 155, 1037-1046.
Organisms: Quercus robur
Source tissue: leaf
Application: environmental protection (regulation of isoprene emission. Upon darkening a leaf, isoprene emission falls nearly to zero but then increases for several min before falling back to nearly zero. Time of appearance of this burst of isoprene is highly temperature dependent, occurring sooner at higher temperatures. During a rapid temperature switch from 30°C to 40°C, isoprene emission increases transiently with concomitant increase in isoprene synthase activity, while dimethylallyl diphosphate level stays constant during the switch. One h after switching to 40!, the amount of dimethylallyl diphosphate falls but the rate constant for isoprene synthase remains constant, indicating that the high temperature falloff in isoprene emission results from a reduction in the supply of dimethylallyl diphosphate rather than from changes in isoprene synthase activity)

Zhou, C.; Li, Z.; Wiberley-Bradford, A.E.; Weise, S.E.; Sharkey, T.D. Isopentenyl diphosphate and dimethylallyl diphosphate/isopentenyl diphosphate ratio measured with recombinant isopentenyl diphosphate isomerase and isoprene synthase (2013), Anal. Biochem., 440, 130-136.
Organisms: Eucalyptus sp.
Cloning: expression in Escherichia coli
Application: analysis (development of a method to measure the isopentenyl diphosphate levels and the ratio of dimethyallyl diphosphate/isopentenyl diphosphate in bacteria and plant tissues. The amount of dimethyallyl diphosphate is measured by conversion to isoprene using isoprene synthase IspS, and the total amount of dimethyallyl diphosphate plus isopentenyl diphosphate is measured by including isopentenyldiphosphate isomerase IDI in the assay mixture. The in vitro equilibrium ratio of dimethylallyl diphosphate/isopentenyl diphosphate is 2.11:1. Isopentenyl diphosphate and dimethylallayl diphosphate pools are significantly increased in Escherichia coli transformed with methylerythritol 4-phosphate pathway genes; the ratio dimethyallyl diphosphate/isopentenyl diphosphate is 3.85. An Escherichia coli strain transformed with IspS but no additional IDI has a lower dimethylallyl diphosphate level and a dimethyallyl diphosphate/isopentenyl diphosphate ratio of 1.05)

Bentley, F.K.; Zurbriggen, A.; Melis, A. Heterologous expression of the mevalonic acid pathway in cyanobacteria enhances endogenous carbon partitioning to isoprene (2014), Mol. plant, 7, 71-86.
Organisms: Pueraria montana
Protein: ISPS (Q6EJ97)
Localisation: chloroplast
Application: synthesis (heterologous expression of the isoprene synthase gene in the cyanobacterium Synechocystis PCC 6803 in combination with mevalonate pathway enzymes results in photosynthetic isoprene yield improvement by approximately 2.5fold, compared with that measured in cyanobacteria transformed with the isoprene synthase gene only. The mevalonate pathway introduces a bypass in the flux of endogenous cellular substrate in Synechocystis to isopentenyl diphosphate and dimethylallyl diphosphate, overcoming flux limitations of the native methylerythritol-phosphate pathway)
Names used: ISPS

Yang, J.; Xian, M.; Su, S.; Zhao, G.; Nie, Q.; Jiang, X.; Zheng, Y.; Liu, W. Enhancing production of bio-isoprene using hybrid MVA pathway and isoprene synthase in E. coli (2012), PLoS ONE, 7, e33509.
Organisms: Populus alba
Protein: ISPS (Q50L36)
Application: synthesis (production of isoprene in Escherichia coli by improvement of the efficiency of the mevalonate pathway and expression of isoprene synthase. The final genetic strain containing the optimized mevalonate pathway and isoprene synthase from Populus alba can accumulate isoprene up to 6.3 g/l after 40 h of fed-batch cultivation)

Yeom, S.J.; Kim, M.; Kim, S.K.; Lee, D.H.; Kwon, K.K.; Lee, H.; Kim, H.; Kim, D.M.; Lee, S.G. Molecular and biochemical characterization of a novel isoprene synthase from Metrosideros polymorpha (2018), BMC Plant Biol., 18, 118 .
Organisms: Metrosideros polymorpha
Natural substrates and products: dimethylallyl diphosphate -> isoprene + diphosphate
Metals and ions: Mn2+ (required, maximum activity at 5 mM Mn2+)
Inhibitors (-): Ca2+ (about 50% residual activity at 1 mM); Co2+ (about 75% residual activity at 1 mM); Cu2+ (about 85% residual activity at 1 mM); EDTA (complete inhibition at 1 mM); Fe2+ (about 5% residual activity at 1 mM); Mg2+ (about 55% residual activity at 1 mM); Ni2+ (about 80% residual activity at 1 mM); Zn2+ (about 90% residual activity at 1 mM)
KM: 8.11 mM for dimethylallyl diphosphate (at pH 6.0 and 50°C)
kcat: 0.35 s-1 for dimethylallyl diphosphate (at pH 6.0 and 50°C)
kcat/KM: 0.043 mM-1 s-1 for dimethylallyl diphosphate (at pH 6.0 and 50°C)
Subunits: monomer (1 * 65000, SDS-PAGE); monomer (1 * 64950, calculated from amino acid sequence)
Molecular weight: 65000 Da (gel filtration)
pH optimum: 6
pH range: 5.5-7 (at pH 5.5 and 7.0, the activity is approximately 40% of the maximum)
Temperature optimum: 55 °C
Temperature range: 30-45 °C (about 60% activity at 30°C, about 70% activity at 35°C, about 80% activity at 40°C, about 90% activity at 45°C and 55°C, about 85% activity at 60°C)
Cloning: expressed in Escherichia coli BL21(DE3) cells
Purification: IMAC column chromatography
Names used: ISPS

Li, M.; Liu, C.; Chen, H.; Deng, L.; Zhang, H.; Nian, R.; Xian, M. Biochemical characterization of isoprene synthase from Ipomoea batatas (2019), J. Biosci. Bioeng., 127, 138-144 .
Organisms: Ipomoea batatas, Populus alba
Natural substrates and products: dimethylallyl diphosphate -> isoprene + diphosphate [Populus alba, Ipomoea batatas]
Metals and ions: Mg2+ (Mg2+ with optimum concentration of 56 mM is needed for enzyme activation) [Ipomoea batatas]
Inhibitors (-): Ca2+ (no activity in the presence of Ca2+) [Ipomoea batatas]; EDTA (no activity in the presence of EDTA) [Ipomoea batatas]
KM: 0.2 mM for dimethylallyl diphosphate (at pH 7.8 and 37°C) [Ipomoea batatas]; 0.34 mM for dimethylallyl diphosphate (at pH 7.8 and 37°C) [Populus alba]
kcat: 0.011 s-1 for dimethylallyl diphosphate (at pH 7.8 and 37°C) [Populus alba]; 0.37 s-1 for dimethylallyl diphosphate (at pH 7.8 and 37°C) [Ipomoea batatas]
Subunits: x * 63000, SDS-PAGE [Ipomoea batatas]; x * 65000, SDS-PAGE [Populus alba]
pH optimum: 8.6 [Ipomoea batatas]
Temperature optimum: 42 °C [Ipomoea batatas]
pH stability: 7 (89% enzyme activity is lost after 20 min of incubation at pH 7.0) [Ipomoea batatas]
Thermal stability: 30-60 °C (after incubation at 30°C for 10 min, 62% of the enzyme activity remains. 8% of the enzyme activity remains after 60 min of incubation at 30°C. After 10 min at 40°C, most of the enzyme activity (84%) is lost. Almost no enzyme activity remains after 40 min at 40°C. When the enzyme is incubated at 50°C or 60°C, no enzyme activity is detected after 10 min) [Ipomoea batatas]
Cloning: expressed in Escherichia coli BL21(DE3) cells [Ipomoea batatas]
Purification: BeyoGold His-tag purification resin column chromatography [Ipomoea batatas]
Names used: ISPS [Populus alba, Ipomoea batatas]

Rossi, L.; Borghi, M.; Yang, J.; Xie, D.Y. Overexpression of Populus x canescens isoprene synthase gene in Camelina sativa leads to alterations in its growth and metabolism (2017), J. Plant Physiol., 215, 122-131 .
Organisms: Populus tremula x Populus alba
Protein: ISPS (Q9AR86)
Natural substrates and products: dimethylallyl diphosphate -> isoprene + diphosphate
Localisation: chloroplast
Source tissue: leaf
Cloning: expressed in Camelina sativa
Names used: ISPS

Wang, F.; Lv, X.; Xie, W.; Zhou, P.; Zhu, Y.; Yao, Z.; Yang, C.; Yang, X.; Ye, L.; Yu, H. Combining Gal4p-mediated expression enhancement and directed evolution of isoprene synthase to improve isoprene production in Saccharomyces cerevisiae (2017), Metab. Eng., 39, 257-266 .
Organisms: Populus alba
Natural substrates and products: dimethylallyl diphosphate -> isoprene + diphosphate
Expression: up-regulated (enzyme expression is elevated upon enhanced supply of transcriptional activator Gal4p)
Names used: ISPS

Lantz, A.T.; Cardiello, J.F.; Gee, T.A.; Richards, M.G.; Rosenstiel, T.N.; Fisher, A.J. Biochemical characterization of an isoprene synthase from Campylopus introflexus (heath star moss) (2015), Plant Physiol. Biochem., 94, 209-215 .
Organisms: Campylopus introflexus
Protein: heath star moss
Natural substrates and products: dimethylallyl diphosphate -> isoprene + diphosphate
Metals and ions: Mg2+ (required, 50-60% activity at 15 mM, the enzyme utilizes Mn2+ preferentially over Mg2+); Mn2+ (required, 100% activity at 15 mM, the enzyme utilizes Mn2+ preferentially over Mg2+); not activated by Zn2+ or Ca2+
Inhibitors (-): N-ethylmaleimide (pre-incubation of the partially-purified enzyme with 5 mM N-ethylmaleimide results in 66% inhibition of activity)
KM: 0.37 mM for dimethylallyl diphosphate (at pH 8.6 and 40°C)
Source tissue: shoot
pH optimum: 8.6
Temperature optimum: 40 °C
Purification: DEAE column chromatography, and Superdex 200 gel filtration
Names used: ISPS